MNXR146553: reaction in the MetaNetX namespace

Reaction: NADH + 2-oxooctanedioic acid + CO2 = (-)threo-iso(homo)3citrate + NAD(+)
Not balanced or not checked.

The same reaction in each source database:
- BiGG TIH3CD: CO2 CO2 + Nicotinamide adenine dinucleotide - reduced + 2-oxooctanedioic acid = Nicotinamide adenine dinucleotide + (-)threo-iso(homo)3citrate
